Raloxifene Hydrochloride (part 1 of 4)
Homo sapiens, Comparative Toxicogenomics Database, MeSH D020849

Raloxifene Hydrochloride results in decreased expression of mRNA:
- AHNAK, AREG, ASNS, AURKA, CBX1, CENPA, CLSTN1, COPB2, DDX21, DDX3Y, DHX9, DNAJA1, EIF2S1, EIF5, ELOB, ELOVL5, FLNC, FYTTD1, GOLGA5, HMGB1, HNRNPA2B1, HNRNPH1, HNRNPU, HSP90AB1, HSP90B1, HSPA4, HSPA8, HSPD1, IFRD1, ILRUN, IQGAP1, KIF20A, KPNA2, KPNB1, MATR3, MGP, NARS1, NCAPH, NUCLEOLIN, NPM1, NUS1, PCLAF, POLR2B, PPM1D, PRKDC, PSMD14, PSMD6, PSME4, RACGAP1, RAP1A, RBBP7, RPL6, RRM1, SFPQ, SLC26A2, SLC39A6, SON, SRSF1, STAT1, STK26, STMN1, TAF9, TARS1, THBS2, TMPO, TNPO1, TOP1, TOP2B, TRAK2, TXNRD1, UNG, USP32, XPO1, XRCC5 (PMID 16514628)
- ABHD2, CA12, CD44, CXCL12, EGR3, FHL2, FOXC1, JAK2, MICAL2, MYB, MYBL1, NMRK1, OLFM1, PDZK1, PLAUR, PRSS23, PTGES, RAPGEFL1, RBBP8, RCL1, RET, SGK1, SGK3, SIAH2, SLC7A5, TFAP2C, WWC1 (PMID 26865669)
- ADAM22, BLZF1, CALD1, CBX3, DKK2, DLEU2, GRHL1, IL12A, L3MBTL1, LTB, MAP3K20, PDE5A, PLA2G7, RASEF, RB1, SEMA4B, SMURF2, TNFAIP3, TNFRSF25, TP73, UBE3C (PMID 19429434)
- CCL3, DICER1, DUSP2, DUSP4, EIF5A, HGF, MYC, PRP4K, RND3, SRSF7, ZEB1 (PMID 16497877)
- ANGPTL7, BAK1, GAL, GHR, IFNA2, PPP1R13B, SERPINB2, TFF1, TFF3, TNFRSF10D (PMID 16202921)
- ACE, CEBPA, MTHFR, SLC17A7, WAS, WNT11 (PMID 15849065)
- CSF3, DEPP1, HMOX1, NFKBIA (PMID 16298037)
- AXIN2, HBEGF, LIF (PMID 27017931)
- POSTN, TGFB1, TNC (PMID 32947957)
- TNFRSF11A, TNFRSF11B, TNFSF11 (PMID 16005483)
- AR, PGR (PMID 11867264)
- CASP3, CASP8 (PMID 27999800)
- CCND1, SKP2 (PMID 22965848)
- GREB1, SEMA3A (PMID 21185374)
- IGF1, PTGS2 (PMID 17872375)
- MYOD1, NCOR2 (PMID 19432593)
- ABCB1 (PMID 17096884)
- AVP (PMID 26200092)
- BCL2 (PMID 16566921)
- CYP19A1 (PMID 10704911)
- DHCR24 (PMID 15585566)
- ESR1 (PMID 27163517)
- HNF4A (PMID 23184660)
- IL6 (PMID 15762036)
- MMP9 (PMID 17582780)

Raloxifene Hydrochloride affects the expression of mRNA:
- ABCB9, ABCG1, ABHD5, ABLIM3, ACKR3, ADAMTSL3, ADGRB2, ADGRG1, AGO2, AHCYL1, AKAP1, AMOTL2, ANGPTL2, AP1G1, ARHGAP29, ARID5B, ARL4C, ATP9A, BMP7, C14orf132, C2CD2, CA12, CAPN2, CARD10, CASP7, CAV1, CCL2, CCL20, CCND1, CDH2, CDON, CEBPB, CHRD, CLTB, CXADR, DAXX, DDIT4, DNMBP, DYNC1LI2, EDN3, EFEMP1, ENC1, ENO2, ENPP2, EPOR, ERBB3, F13A1, FAP, FHL2, FLNB, FLRT1, FMNL1, FOXO1, FST, FZD6, GABRR1, GCNT1, GLRB, GLRX, GLYAT, GPC1, GRB10, GRK5, H2AC16, HAPLN1, HEG1, HMGA2, HOMER2, HSPA1A, HSPA1B, HTR2A, ID1, IDH2, IER3, IFIT2, IGFBP4, IL1RAP, IL4R, IL7R, INPP4B, ISG20, ITPR3, IVL, KCNN4, KCTD12, KLF10, KLRC2, KLRC4, LAMC1, LCN2, LMNB2, LRIG1, LTBP1, LUM, MAGEA8, MAN2A2, MARCKSL1, MDFIC, MFAP5, MMP12, MRPL33, MSMB, MYO10, NCF2, NCOA4, NDUFA2, NEFL, NEK7, NFIL3, NFKBIA, NHERF1, NOTCH3, NPR2, NR2F6, NREP, NUAK1, OLFML2A, PALLD, PDGFRA, PDGFRB, PIM1, PLPP3, PODXL, PTPN4, PTPRE, PTPRH, PTPRR, RAB31, RASGRF1, RFK, RGS10, RGS13, RHOBTB3, RRAS, RYR1, SDC1, SERPINE2, SGK1, SHB, SLC22A5, SLC2A3, SMAD7, SPP1, STBD1, STK24, TACC1, TGFB2, TGFB3, TGFBI, TGFBR2 (PMID 14699072)
- TGM2, THY1, TLE1, TMEM158, TMOD1, TMT1A, TNC, TOM1, TP53I11, TPM1, TPTEP1, TRIB2, TWF2, UPF1, WDR1, WWC1, ZCCHC24, ZFP36, ZMIZ1 (PMID 14699072)
- AR (PMID 27163517)
- TFF3 (PMID 16202921)

Raloxifene Hydrochloride results in increased expression of mRNA:
- ATF3, BCL6, CCNG2, CEBPB, CLCN6, CLIC4, DAG1, DNAJB1, DNAJB4, DNAJB9, E2F2, EIF1, HBP1, HERPUD1, IL10RA, INSIG1, LDLR, NFE2L1, NUP160, PDE4D, PMAIP1, POLM, PPP1R10, PPP1R15A, RBM10, RXRB, SLC38A2, SLC3A2, SLC7A11, STC2, STX16, VEGFA, ZMYM2, ZNF222 (PMID 16497877)
- ADGRA3, ANG, ATF7IP, BCL2L11, BGN, CPM, CYLC2, DLX, DRD5, GAS6, GATA2, GNB4, KLHL24, MAF, MCTP1, MR1, MST1, NF1, OSBPL7, PAPPA, PCDHGA3, PDE3B, PLXND1, RAB11B, RAB40C, SAFB, SPOCK3, ST3GAL2, TAOK3, TNFRSF11B (PMID 19429434)
- AIMP1, CASP4, CCL5, CCNB1, CDKN1A, CLK1, CNBP, CSF1, DYNLL1, EPHA1, F2R, GABPA, ITGB1, JUN, MAP3K11, PAX5, RAB2A, SOD1, TAF9, TFRC, TOP2A, TUBA1B, ZFX (PMID 12154049)
- ALAD, CLMN, DYRK2, EFNA1, EPHA4, PIK3R3, PLEKHF2, RHBDF1, SSBP2, TFAP2A, TFPI (PMID 26865669)
- CLU, ELF3, PDCD5, PMS2, PYY, SEMA3B, TBX2, TBXT, TIMP1, TNFSF15 (PMID 16202921)
- APOD, ARNT2, CD24, CTSH, NR4A1 (PMID 16514628)
- CALB2, COL26A1, KLRC1, ROM1, SPATA13 (PMID 17962382)
- ADORA2A, ELL, NRG2, STX1A (PMID 15849065)
- BAX, CASP3, CASP8, TP53 (PMID 29705353)
- FKBP5, IL13RA1, TLR2, TPST1 (PMID 22217510)
- ESR1, NCOA1, SLC2A4 (PMID 19432593)
- ACVRL1, ENG (PMID 20135064)
- MT2A, PAWR (PMID 20945400)
- NRF1, TFAM (PMID 22105178)
- BTG2 (PMID 22965848)
- CCNA2 (PMID 17445807)
- CYP1A1 (PMID 19901195)
- CYP27B1 (PMID 15795327)
- DMBT1 (PMID 15564322)
- FOXA2 (PMID 23184660)
- HMOX1 (PMID 20888885)
- IGF1 (PMID 15762036)
- KLRC3 (PMID 17395694)
- MYC (PMID 22453024)
- PTGS2 (PMID 17872375)
- PTPN13 (PMID 15876410)
- SERPINB2 (PMID 16298037)
- TERT (PMID 16798746)
- THBS1 (PMID 17010073)
- TIMP3 (PMID 21935668)

Raloxifene Hydrochloride results in decreased expression of protein:
- AR, TFF1 (PMID 27163517)
- BCL2L1, BIRC5 (PMID 28430601)
- BGLAP, PTH (PMID 17823083)
- CASP3, CASP8 (PMID 27999800)
- ESR1, MKI67 (PMID 11535548)
- IL6, TNF (PMID 15579764)
- PLAU, PLAUR (PMID 16277677)
- ABCB1 (PMID 17096884)
- BCL2 (PMID 16566921)
- CCL5 (PMID 16842799)
- CCNE2 (PMID 26660119)
- CPB2 (PMID 16167916)
- DKK1 (PMID 22067277)
- IGF1 (PMID 15978972)
- MYC (PMID 16497877)
- NOS2 (PMID 20888885)
- PCNA (PMID 17220163)
- PGR (PMID 16973256)
- POSTN (PMID 32947957)
- PROS1 (PMID 16202731)
- SERPINE1 (PMID 15850603)
- SP4 (PMID 30167782)
- TNFSF11 (PMID 27576059)

Raloxifene Hydrochloride results in increased expression of protein:
- ACVRL1, ENG (PMID 20135064)
- CCNA2, CCNB1 (PMID 17445807)
- CYP1A1, NQO1 (PMID 24481452)
- F8, VWF (PMID 15850603)
- TIMP1, TIMP3 (PMID 21935668)
- BCL2 (PMID 16973256)
- BECN1 (PMID 25537862)
- CDKN1A (PMID 16497877)
- CDKN1B (PMID 16536755)
- ESR1 (PMID 27576059)
- ESR2 (PMID 22476901)
- HMOX1 (PMID 20888885)
- IGFBP3 (PMID 15855258)
- MUC1 (PMID 16012748)
- NCOA2 (PMID 16739346)
- PAWR (PMID 20945400)
- PCNA (PMID 17220163)
- PLAT (PMID 16167916)
- SERPINE1 (PMID 16277677)
- SHBG (PMID 16775175)
- SQSTM1 (PMID 33203845)
- TNFRSF11B (PMID 16787719)

Raloxifene Hydrochloride results in decreased activity of protein:
- ESR1, ESR2 (PMID 17654759)
- ACHE (PMID 33844597)
- AOX1 (PMID 20040581)
- CCL2 (PMID 17006379)
- CYP2C8 (PMID 15601807)
- CYP3A4 (PMID 15860655)
- MMP9 (PMID 17582780)
- PROC (PMID 16359964)
- PTPN6 (PMID 17272397)
- RELA (PMID 16497877)

Raloxifene Hydrochloride results in increased activity of protein:
- F11, F12, F8 (PMID 16359964)
- CAT (PMID 17227729)
- CKB (PMID 16621514)
- ESR2 (PMID 17962382)
- XDH (PMID 20888885)

Raloxifene Hydrochloride results in decreased phosphorylation of protein:
- SMAD1, SMAD2 (PMID 32947957)
- AKT1 (PMID 15876410)
- EGFR (PMID 23842642)
- RBL1 (PMID 26660119)
- STAT3 (PMID 24456369)

Raloxifene Hydrochloride results in increased phosphorylation of protein:
- AKT1, MAPK1, MAPK3, TERT (PMID 16798746)
- MTOR (PMID 25537862)

Raloxifene Hydrochloride affects the expression of protein:
- BAX, BCL2, PCNA (PMID 16009171)
- PROS1 (PMID 15850603)

Raloxifene Hydrochloride binds to protein:
- APP (PMID 31583774)
- ESR1 (PMID 15521089)
- IL6ST (PMID 24456369)

Raloxifene Hydrochloride results in increased cleavage of protein:
- CASP3, PARP1 (PMID 22965848)
- BAD (PMID 12084714)

Raloxifene Hydrochloride affects the localization of protein:
- AHR (PMID 24481452)
- FOXO3 (PMID 26470790)

Raloxifene Hydrochloride results in decreased secretion of protein:
- IL6 (PMID 27576059)
- PRL (PMID 15950373)

Raloxifene Hydrochloride results in increased expression of protein modified form:
- CASP3 (PMID 20945400)

Raloxifene Hydrochloride affects the folding of protein:
- ESR1 (PMID 16497877)

Raloxifene Hydrochloride results in increased lipidation of protein:
- MAP1LC3B (PMID 33203845)

Raloxifene Hydrochloride results in decreased expression of protein modified form:
- TGFB1 (PMID 32947957)

Interactions in context:
- ABCB1 protein affects the activity of Raloxifene Hydrochloride (PMID 16959878)
- [Cyclosporine co-treated with Raloxifene Hydrochloride] results in decreased expression of ABCB1 mRNA (PMID 17096884)
- [Cyclosporine co-treated with Raloxifene Hydrochloride] results in decreased expression of ABCB1 protein (PMID 17096884)
- [Raloxifene Hydrochloride co-treated with ESR2 protein] results in decreased expression of ABCC1 mRNA (PMID 19059307)
- ABHD8 affects the susceptibility to Raloxifene Hydrochloride (PMID 32934756)
- [Raloxifene Hydrochloride co-treated with ESR2 protein] results in decreased expression of ACKR3 mRNA (PMID 19059307)
- [Raloxifene Hydrochloride co-treated with ESR2 protein] results in decreased expression of ACSL1 mRNA (PMID 19059307)
- [Raloxifene Hydrochloride co-treated with ESR2 protein] results in increased expression of ADAM19 mRNA (PMID 19059307)
- [Raloxifene Hydrochloride co-treated with ESR2 protein] results in increased expression of ADORA2B mRNA (PMID 19059307)
- [Raloxifene Hydrochloride co-treated with ESR2 protein] results in decreased expression of AGO2 mRNA (PMID 19059307)
- alpha-cyano-(3,4-dihydroxy)-N-benzylcinnamide inhibits the reaction [[Raloxifene Hydrochloride co-treated with Estradiol] inhibits the reaction [AGT protein results in increased phosphorylation of STAT3 protein]] (PMID 17336289)
- [Raloxifene Hydrochloride co-treated with Estradiol] inhibits the reaction [AGT protein results in increased phosphorylation of STAT3 protein] (PMID 17336289)
- [Raloxifene Hydrochloride results in increased activity of AHR protein] which results in increased expression of CYP1A1 mRNA (PMID 19901195)
- [Raloxifene Hydrochloride co-treated with ESR2 protein] results in decreased expression of AKAP1 mRNA (PMID 19059307)
- Raloxifene Hydrochloride inhibits the reaction [TGFA protein results in increased phosphorylation of AKT1 protein] (PMID 35007301)
- Raloxifene Hydrochloride inhibits the reaction [Estradiol results in decreased expression of ALCAM mRNA] (PMID 21185374)
- [Raloxifene Hydrochloride co-treated with ESR2 protein] results in increased expression of AMIGO2 mRNA (PMID 19059307)
- [Raloxifene Hydrochloride co-treated with ESR2 protein] results in increased expression of ANKRD1 mRNA (PMID 19059307)
- [Raloxifene Hydrochloride co-treated with ESR1 protein] results in decreased expression of ANKRD28 mRNA (PMID 19059307)
- [Raloxifene Hydrochloride co-treated with Estradiol] results in increased expression of AOPEP mRNA (PMID 21185374)
- Raloxifene Hydrochloride inhibits the reaction [AOX1 protein results in increased metabolism of zoniporide] (PMID 20040581)
- Raloxifene Hydrochloride inhibits the reaction [Estradiol results in decreased expression of APOD protein] (PMID 27163517)
- Raloxifene Hydrochloride inhibits the reaction [APP protein results in increased expression of TGFB1 mRNA] (PMID 31583774)
- Raloxifene Hydrochloride inhibits the reaction [APP protein results in increased expression of TNF mRNA] (PMID 31583774)
- [Raloxifene Hydrochloride co-treated with Estradiol] results in decreased expression of AR protein (PMID 27163517)
- [Raloxifene Hydrochloride co-treated with ESR2 protein] results in increased expression of AREG mRNA (PMID 19059307)
- ARID5A protein inhibits the reaction [Raloxifene Hydrochloride results in increased activity of ESR1 protein] (PMID 15941852)
- [Raloxifene Hydrochloride co-treated with ESR2 protein] results in decreased expression of ARL4C mRNA (PMID 19059307)
- [Raloxifene Hydrochloride co-treated with ESR2 protein] results in decreased expression of ASB13 mRNA (PMID 19059307)
- [Raloxifene Hydrochloride co-treated with ESR2 protein] results in increased expression of ATF3 mRNA (PMID 19059307)
- Raloxifene Hydrochloride promotes the reaction [ATG12 protein binds to ATG5 protein] (PMID 25537862)
- 4-(6-bromo-1,3-benzodioxol-5-yl)-3a,4,5,9b-3H-cyclopenta(c)quinoline inhibits the reaction [Raloxifene Hydrochloride results in decreased expression of AVP mRNA] (PMID 26200092)
- GPER1 protein affects the reaction [Raloxifene Hydrochloride results in decreased expression of AVP mRNA] (PMID 26200092)
- sotrastaurin inhibits the reaction [Raloxifene Hydrochloride results in decreased expression of AVP mRNA] (PMID 26200092)
- U 0126 inhibits the reaction [Raloxifene Hydrochloride results in decreased expression of AVP mRNA] (PMID 26200092)
- [Raloxifene Hydrochloride co-treated with PX-866] results in decreased expression of AXIN2 mRNA (PMID 27017931)
- [Raloxifene Hydrochloride co-treated with Resveratrol] results in increased expression of BAX mRNA (PMID 29705353)
- [Raloxifene Hydrochloride co-treated with Estradiol] results in increased expression of BCAS1 mRNA (PMID 21185374)
- [Resveratrol co-treated with Raloxifene Hydrochloride] results in decreased expression of BCL2 mRNA (PMID 29705353)
- [Raloxifene Hydrochloride co-treated with PX-866] results in increased expression of BHLHE40 mRNA (PMID 27017931)
- [Raloxifene Hydrochloride co-treated with ESR2 protein] results in increased expression of BIRC3 mRNA (PMID 19059307)
- Raloxifene Hydrochloride inhibits the reaction [Estradiol results in increased expression of BRINP2 mRNA] (PMID 21185374)
- [Raloxifene Hydrochloride co-treated with ESR2 protein] results in decreased expression of C14ORF132 mRNA (PMID 19059307)
- [Raloxifene Hydrochloride co-treated with ESR2 protein] results in decreased expression of C2CD2 mRNA (PMID 19059307)
- [Raloxifene Hydrochloride co-treated with ESR1 protein] results in increased expression of CA12 mRNA (PMID 19059307)
- [Raloxifene Hydrochloride co-treated with ESR2 protein] results in decreased expression of CA12 mRNA (PMID 19059307)
- [Raloxifene Hydrochloride co-treated with ESR2 protein] results in decreased expression of CALM1 mRNA (PMID 19059307)
- [Raloxifene Hydrochloride co-treated with ESR2 protein] results in decreased expression of CASKIN2 mRNA (PMID 19059307)
- [Resveratrol co-treated with Raloxifene Hydrochloride] results in decreased expression of CASP3 mRNA (PMID 29705353)
- STAT3 protein affects the reaction [Raloxifene Hydrochloride results in increased cleavage of CASP3 protein] (PMID 28430601)
- [Raloxifene Hydrochloride co-treated with ESR2 protein] results in decreased expression of CASP7 mRNA (PMID 19059307)
- [Resveratrol co-treated with Raloxifene Hydrochloride] results in decreased expression of CASP8 mRNA (PMID 29705353)
- Fulvestrant inhibits the reaction [Raloxifene Hydrochloride results in decreased activity of CCL2 protein] (PMID 17006379)
- [Raloxifene Hydrochloride co-treated with ESR2 protein] results in increased expression of CCL2 mRNA (PMID 19059307)
- [Raloxifene Hydrochloride co-treated with ESR2 protein] results in increased expression of CCL20 mRNA (PMID 19059307)
- Raloxifene Hydrochloride inhibits the reaction [ESR1 protein binds to CCL3 promoter] (PMID 16497877)
- Raloxifene Hydrochloride inhibits the reaction [RELA protein binds to CCL3 promoter] (PMID 16497877)
- [Raloxifene Hydrochloride co-treated with ESR1 protein] results in decreased expression of CCN3 mRNA (PMID 19059307)
- [Raloxifene Hydrochloride co-treated with ESR2 protein] results in decreased expression of CCND1 mRNA (PMID 19059307)
- [Raloxifene Hydrochloride co-treated with PX-866] results in decreased expression of CCND1 mRNA (PMID 27017931)
- [Raloxifene Hydrochloride co-treated with PX-866] results in decreased expression of CCNE2 mRNA (PMID 26660119)
- [Raloxifene Hydrochloride co-treated with PX-866] results in decreased expression of CDC6 mRNA (PMID 26660119)
- [Raloxifene Hydrochloride co-treated with ESR2 protein] results in increased expression of CDH2 mRNA (PMID 19059307)
- Raloxifene Hydrochloride promotes the reaction [Estradiol results in increased expression of CDK1 mRNA] (PMID 22476901)
- trichostatin A inhibits the reaction [Raloxifene Hydrochloride promotes the reaction [Estradiol results in increased expression of CDK1 mRNA]] (PMID 22476901)
- [Raloxifene Hydrochloride co-treated with ESR2 protein] results in decreased expression of CDK5R1 mRNA (PMID 19059307)
- [Raloxifene Hydrochloride co-treated with PX-866] results in increased expression of CDKN1A mRNA (PMID 27017931)
- [Raloxifene Hydrochloride co-treated with ESR2 protein] results in increased expression of CDO1 mRNA (PMID 19059307)
- [Raloxifene Hydrochloride co-treated with ESR2 protein] results in decreased expression of CEBPB mRNA (PMID 19059307)
- [Raloxifene Hydrochloride co-treated with ESR2 protein] results in decreased expression of CERS6 mRNA (PMID 19059307)
- [Raloxifene Hydrochloride co-treated with ESR2 protein] results in decreased expression of CLCN4 mRNA (PMID 19059307)
- Raloxifene Hydrochloride promotes the reaction [CREBBP protein binds to IGF1 promoter] (PMID 17872375)
- Raloxifene Hydrochloride promotes the reaction [CREBBP protein binds to PTGS2 promoter] (PMID 17872375)
- [Raloxifene Hydrochloride co-treated with ESR1 protein] results in increased expression of CRISPLD2 mRNA (PMID 19059307)
- [Raloxifene Hydrochloride co-treated with ESR2 protein] results in decreased expression of CRISPLD2 mRNA (PMID 19059307)
- [Raloxifene Hydrochloride co-treated with ESR2 protein] results in decreased expression of CSDC2 mRNA (PMID 19059307)
- [Raloxifene Hydrochloride co-treated with ESR1 protein] results in decreased expression of CSF2 mRNA (PMID 19059307)
- [Raloxifene Hydrochloride co-treated with ESR2 protein] results in decreased expression of CUEDC1 mRNA (PMID 19059307)
- [Raloxifene Hydrochloride co-treated with ESR2 protein] results in increased expression of CXCL12 mRNA (PMID 19059307)
- Raloxifene Hydrochloride inhibits the reaction [Estradiol results in increased expression of CXCL12 mRNA] (PMID 21185374)
- Raloxifene Hydrochloride inhibits the reaction [Estradiol results in increased secretion of CXCL12 protein] (PMID 20549624)
- [Raloxifene Hydrochloride co-treated with ESR2 protein] results in increased expression of CXCL8 mRNA (PMID 19059307)
- [Raloxifene Hydrochloride co-treated with ESR2 protein] results in decreased expression of CYP19A1 mRNA (PMID 19059307)
- Raloxifene Hydrochloride inhibits the reaction [Tetrachlorodibenzodioxin results in increased activity of CYP1A1 protein] (PMID 18493746)
- [Raloxifene Hydrochloride co-treated with ESR2 protein] results in decreased expression of CYP24A1 mRNA (PMID 19059307)
- [Raloxifene Hydrochloride co-treated with ESR2 protein] results in decreased expression of CYP26B1 mRNA (PMID 19059307)
- Raloxifene Hydrochloride inhibits the reaction [CYP3A4 protein results in increased oxidation of 7-benzyloxy-4-trifluoromethylcoumarin] (PMID 19299527)
- [Raloxifene Hydrochloride co-treated with ESR2 protein] results in increased expression of DACT1 mRNA (PMID 19059307)
- [Raloxifene Hydrochloride co-treated with ESR2 protein] results in increased expression of DCBLD2 mRNA (PMID 19059307)
- Raloxifene Hydrochloride inhibits the reaction [Estradiol results in increased expression of DHRS2 mRNA] (PMID 21185374)
- [Raloxifene Hydrochloride co-treated with ESR2 protein] results in decreased expression of DOCK9 mRNA (PMID 19059307)
- Raloxifene Hydrochloride inhibits the reaction [Estradiol results in decreased expression of DRAM1 mRNA] (PMID 21185374)
- [Raloxifene Hydrochloride co-treated with ESR2 protein] results in increased expression of DUSP2 mRNA (PMID 19059307)
- [Raloxifene Hydrochloride co-treated with ESR2 protein] results in increased expression of DUSP5 mRNA (PMID 19059307)
- [Raloxifene Hydrochloride co-treated with PX-866] results in decreased expression of E2F1 mRNA (PMID 26660119)
- ESR2 protein affects the reaction [Raloxifene Hydrochloride results in decreased expression of EDN3 mRNA] (PMID 14699072)
- [Raloxifene Hydrochloride co-treated with ESR1 protein] results in increased expression of EDNRA mRNA (PMID 19059307)
- [Raloxifene Hydrochloride co-treated with ESR2 protein] results in decreased expression of EDNRA mRNA (PMID 19059307)
- Raloxifene Hydrochloride inhibits the reaction [Estradiol results in decreased expression of EFEMP1 mRNA] (PMID 21185374)
- [Raloxifene Hydrochloride co-treated with epigallocatechin gallate] results in decreased phosphorylation of EGFR protein (PMID 18371987)
- Raloxifene Hydrochloride results in decreased expression of and affects the localization of EGFR protein (PMID 23842642)
- [Raloxifene Hydrochloride co-treated with ESR2 protein] results in increased expression of EGR1 mRNA (PMID 19059307)
- Raloxifene Hydrochloride inhibits the reaction [Estradiol results in increased expression of EGR3 mRNA] (PMID 21185374)
- [Raloxifene Hydrochloride co-treated with ESR1 protein] results in increased expression of EIF1 mRNA (PMID 19059307)
- [Raloxifene Hydrochloride co-treated with ESR2 protein] results in decreased expression of ELF3 mRNA (PMID 19059307)
- ESR1 protein affects the reaction [Raloxifene Hydrochloride results in decreased expression of EMP1 mRNA] (PMID 14699072)
- [Raloxifene Hydrochloride co-treated with ESR1 protein] results in decreased expression of ENC1 mRNA (PMID 19059307)
- [Raloxifene Hydrochloride co-treated with ESR2 protein] results in increased expression of ENC1 mRNA (PMID 19059307)
- [Raloxifene Hydrochloride co-treated with ESR2 protein] results in decreased expression of ENDOD1 mRNA (PMID 19059307)
- [Raloxifene Hydrochloride co-treated with ESR1 protein] results in increased expression of ENPP2 mRNA (PMID 19059307)
- Raloxifene Hydrochloride inhibits the reaction [Estradiol results in decreased expression of ERBB4 mRNA] (PMID 21185374)
- ESR1 exon polymorphism results in increased susceptibility to Raloxifene Hydrochloride (PMID 17350824)
- ESR1 gene polymorphism affects the susceptibility to Raloxifene Hydrochloride (PMID 15807179, 16604479)
- ESR1 protein affects the reaction [Raloxifene Hydrochloride affects the localization of FOXO3 protein] (PMID 26470790)
- ESR1 protein affects the reaction [Raloxifene Hydrochloride results in decreased expression of HSPA1B mRNA] (PMID 14699072)
- ESR1 protein affects the reaction [Raloxifene Hydrochloride results in decreased expression of MFAP5 mRNA] (PMID 14699072)
- ESR1 protein affects the reaction [Raloxifene Hydrochloride results in decreased secretion of IL6 protein] (PMID 27576059)
- ESR1 protein affects the reaction [Raloxifene Hydrochloride results in increased expression of IDH2 mRNA] (PMID 14699072)
- ESR1 protein affects the reaction [Raloxifene Hydrochloride results in increased expression of KLRC2 mRNA] (PMID 14699072)
- ESR1 protein affects the reaction [Raloxifene Hydrochloride results in increased expression of KLRC3 mRNA] (PMID 17395694)
